CTP biosynthesis via salvage pathway in Streptococcus pneumoniae (strain P1031)

Class: Pyrimidine metabolism

Sub-pathway: CTP from cytidine
Step 1 of 3: Uridine kinase, gene udk (SPP_1249), UniProt C1CKV4, EC 2.7.1.48
  uridine + ATP = UMP + ADP + H(+) [RHEA:16825]
  cytidine + ATP = CMP + ADP + H(+) [RHEA:24674]
  Location: Cytoplasm
  Evidence for the pathway: by sequence model
